EC 3.2.1.114, mannosyl-oligosaccharide 1,3-1,6-alpha-mannosidase (SABIO-RK enzyme)
Other names: mannosidase II; (1->3)-(1->6)-mannosyl-oligosaccharide alpha-D-mannohydrolase; exo-1,3-1,6-alpha-mannosidase; alpha-D-mannosidase II; alpha-mannosidase II; alpha1-3,6-mannosidase; GlcNAc transferase I-dependent alpha1,3[alpha1,6]mannosidase; Golgi alpha-mannosidase II; ManII; 1,3(1,6)-alpha-D-mannosidase; 1,3-(1,6-)mannosyl-oligosaccharide alpha-D-mannohydrolase
Class: Hydrolases > Glycosidases > Hydrolysing O-glycosyl compounds

Reactions measured:
- 2 H2O <-> 2 D-Mannose + Protein
- H2O + 2,4-Dinitrophenyl alpha-D-mannoside <-> alpha-D-Mannose + 2,4-Dinitrophenol
- H2O + 2-Deoxy-2-fluoro-alpha-D-mannosyl fluoride <-> Unknown
- H2O + 5-Fluoro-beta-L-gulosyl fluoride <-> Unknown